# Mast cells
Organism: Homo sapiens
Source: CellTypist, cell subtype

Members (9):
CCN3, CLC, CPA3, IL1RAPL1, IL1RL1, SIGLEC6, TMEM233, TPSAB1, TPSB2